Organism: Homo sapiens
Source: DisGeNet, disease

Members (8):
CACNA1A, CACNA1H, CACNA2D2, EFHC1, GABRB3, GABRG2, JRK, KCNK9

Category: Akinetic Petit Mal